Data on one enzyme class from the literature (BRENDA) (part 2 of 5)
Reaction: Preferred amino acids around the cleavage site can be denoted BBBBxHx-/-H, in which B denotes Arg or Lys, H denotes a hydrophobic amino acid, and x is any amino acid. The only known protein substrates are mitogen-activated protein (MAP) kinase kinases

Substrates and products (continued):
- mitogen-activated protein kinase kinase 4 + H2O -> ? (all but one of the mitogen-activated protein kinase kinases (MEK) are cleaved within 3 h, and the cleavage of MEKs in keratinocytes leads to their subsequent proteasome-mediated degradation at different rates); Bacillus anthracis [Kocer 2008]
- mitogen-activated protein kinase kinase 4 + H2O -> ? (specifically cleaves the aminoterminal 7 amino acids of mitogen-activated protein kinase kinases); Bacillus anthracis [During 2007]
- mitogen-activated protein kinase kinase 6 + H2O -> ?; Bacillus anthracis [Ouyang 2017]
- mitogen-activated protein kinase kinase 6 + H2O -> ? (all but one of the mitogen-activated protein kinase kinases (MEK) are cleaved within 3 h, and the cleavage of MEKs in keratinocytes leads to their subsequent proteasome-mediated degradation at different rates); Bacillus anthracis [Kocer 2008]
- mitogen-activated protein kinase kinase 6 + H2O -> ? (specifically cleaves the aminoterminal 7 amino acids of mitogen-activated protein kinase kinases); Bacillus anthracis [During 2007]
- mitogen-activated protein kinase kinase 7 + H2O -> ? (all but one of the mitogen-activated protein kinase kinases (MEK) are cleaved within 3 h, and the cleavage of MEKs in keratinocytes leads to their subsequent proteasome-mediated degradation at different rates); Bacillus anthracis [Kocer 2008]
- mitogen-activated protein kinase kinase 7 + H2O -> ? (specifically cleaves the aminoterminal 7 amino acids of mitogen-activated protein kinase kinases); Bacillus anthracis [During 2007]
- MKK3b + H2O -> ? (mitogen-activated protein kinase kinase, cleavage between residues 26-27); Bacillus anthracis [Dalkas 2009]
- MKK4 + H2O -> ? (mitogen-activated protein kinase kinase, cleavage between residues 45-46 and 58-59); Bacillus anthracis [Dalkas 2009]
- MKK6b + H2O -> ? (mitogen-activated protein kinase kinase, cleavage between residues 14-15); Bacillus anthracis [Dalkas 2009]
- MKK7beta + H2O -> ? (mitogen-activated protein kinase kinase, cleavage between residues 44-45 and 76-77); Bacillus anthracis [Dalkas 2009]
- NOD-like receptor protein-1 + H2O -> ? (lethal factor cleaves rat NOD-like receptor protein Nlrp1. Cleavage is required for toxin-induced inflammasome activation, interleukin IL-1beta release, and macrophage pyroptosis); Bacillus anthracis [Levinsohn 2012]
- phosphorylated ERK1/2 + H2O -> ?; Bacillus anthracis [Ouyang 2017]
- phosphorylated JNK1/2 + H2O -> ?; Bacillus anthracis [Ouyang 2017]
- phosphorylated p38 + H2O -> ?; Bacillus anthracis [Ouyang 2017]
- R9LF-1 + H2O -> svR9LF-1 + NH2OH; Bacillus anthracis [Kong 2015]

Metals and ions:
- Mg2+ is unable to activate; Bacillus anthracis [Zakharova 2009]
- Ca2+ (activation ability of divalent ions decreases in the follwing order: Zn2+ Ca2+ Mn2+ Mg2+, with Mg2+ completely unable to activate the enzyme); Bacillus anthracis [Zakharova 2009]
- Co2+ (Co2+ is capable of directly replacing lethal factors active site Zn2+ to yield a hyperactive enzyme with 2fold higher kcat value and about 2.5fold increased catalytic efficiency); Bacillus anthracis [Saebel 2011]
- Co2+ (Co2+ is capable to reactivate the apoprotein of lethal factor to a level comparable to that noted for the native zinc enzyme. Co2+-substituted lethal factor is not capable of killing RAW 264.7 murine macrophage-like cells); Bacillus anthracis [Lo 2014]
- Cu2+ (Cu2+-substituted lethal factor, prepared by direct exchange and by apoprotein reconstitution methodologies, displays a several-fold higher catalytic competence towards chromogenic and fluorogenic lethal factor substrates than native lethal factor. Cu2+ is bound tightly with a dissociation constant in the femtomolar range. The protein-bound metal ion is coordinated to two nitrogen donor atoms, suggesting that Cu2+ binds to both active site histidine residues. Cu2+-substituted lethal factor is capable of killing RAW 264.7 murine macrophage-like cells); Bacillus anthracis [Lo 2014]
- Cu2+ (replacement of Zn2+ by Cu2+ leads to an almost 30fold enhancement of the enzyme activity); Bacillus anthracis [Young 2018]
- Mn2+ (Co2+ is capable to reactivate the apoprotein of lethal factor to a level comparable to that noted for the native zinc enzyme. Co2+-substituted lethal factor is not capable of killing RAW 264.7 murine macrophage-like cells); Bacillus anthracis [Lo 2014]
- Mn2+ (activation ability of divalent ions decreases in the follwing order: Zn2+ Ca2+ Mn2+ Mg2+, with Mg2+ completely unable to activate the enzyme); Bacillus anthracis [Zakharova 2009]
- Ni2+ (Co2+ is capable to reactivate the apoprotein of lethal factor to a level comparable to that noted for the native zinc enzyme. Co2+-substituted lethal factor is not capable of killing RAW 264.7 murine macrophage-like cells); Bacillus anthracis [Lo 2014]
- Zn2+; Bacillus anthracis [Pannifer 2001]
- Zn2+ (Zn2+ protease); Bacillus anthracis [Xu 2007]
- Zn2+ (Zn2+-substituted lethal factor is capable of killing RAW 264.7 murine macrophage-like cells); Bacillus anthracis [Lo 2014]
- Zn2+ (a zinc-dependent metalloprotease); Bacillus anthracis [Bromberg-White 2010]
- Zn2+ (activation ability of divalent ions decreases in the follwing order: Zn2+ Ca2+ Mn2+ Mg2+, with Mg2+ completely unable to activate the enzyme); Bacillus anthracis [Zakharova 2009]
- Zn2+ (contains zinc); Bacillus anthracis [Dalkas 2010, Lo 2015, Maize 2015]
- Zn2+ (content is 1 mole per mole of protein. Zinc content is retained upon acidification up to a pH value of 5.5. At pH 5.3, release of about 40% of zinc, and below pH 4.5, sharp increase in the release of zinc); Bacillus anthracis [Montpellier 2013]
- Zn2+ (dependent); Bacillus anthracis [Gaddis 2007, Schepetkin 2006, Dalkas 2008]
- Zn2+ (dependent on); Bacillus anthracis [Vuyisich 2012, Ma 2017]
- Zn2+ (dependent on Zn2+, contains 0.03 mol Zn2+ per mol of protein); Bacillus anthracis [Saebel 2011]
- Zn2+ (lethal factor along with its receptor-binding partner protective antigen, forms lethal toxin, a critical virulence factor for bacillus anthracis. Lethal factor is a Zn2+ protease); Bacillus anthracis [Xu 2007]
- Zn2+ (natural cofactor); Bacillus anthracis [Young 2018]
- Zn2+ (zinc metalloproteinase); Bacillus anthracis [Zhang 2015]
- Zn2+ contains zinc binding motif HEΒ—H; Bacillus anthracis [Rossetto 2000]

Activators (+):
- monoclonal antibodies PA I 3F3-2-2, PA 2II 2F9-1-1, and PA I 6C3-1-1, directed against protective antigen of Bacillus anthracis, enhance lethal toxin activity in vivo; Bacillus anthracis [Little 2011]
- matrix metalloproteinase (matrix-metalloproteinase-activated lethal toxin has much lower in vivo toxicity than wild type toxin); Bacillus anthracis [Liu 2008]
- matrix metalloproteinase 2; Bacillus anthracis [Alfano 2008]
- matrix metalloproteinase 9; Bacillus anthracis [Alfano 2008]

Inhibitors (-):
- Ca2+-free medium completely prevents mitogen-activated protein kinase kinase 3 proteolysis in anthrax lethal toxin-treated macrophages; Bacillus anthracis [Fink 2008]
- complete caspase-1 inhibition is required to block antrax lethal toxin-mediated necrosis; Bacillus anthracis [Muehlbauer 2007]
- fusion protein of N-terminal 27 amino acids deletion of protective antigen-binding domain of anthrax lethal factor Delta27LFn and protective antigen-binding domain of edema factor is a 62-fold more potent toxin inhibitor than protective antigen-binding domain of anthrax lethal factor or protective antigen-binding domain of edema factor in a cell model of intoxication, and this increased activity corresponds to a 39-fold higher protective antigen-binding affinity by Biacore analysis. The fusion protein can protect the highly susceptible Fischer 344 rats from anthrax lethal toxin challenge; Bacillus anthracis [Kong 2009]
- micromolar-level anthrax lethal factor inhibition can be attained by compounds with non-hydroxamate zinc-binding groups that exhibit monodentate zinc chelation as long as key hydrophobic interactions with at least two anthrax lethal factor subsites are retained; Bacillus anthracis [Chiu 2009]
- peptides that can block toxin assembly. Minimal peptide sequence TYWWLD can be used to develop potent polyvalent inhibitors of anthrax toxin; Bacillus anthracis [Gujraty 2005]
- statin-mediated effects on lethal toxin action are attributable to disruption of Rho GTPases. The Rho GTPase-inactivating toxin, toxin B, does not significantly affect lethal toxin binding or internalization, suggesting that the Rho GTPases regulate trafficking and/or localization of lethal toxin once internalized; Bacillus anthracis [deCathelineau 2009]
- (1E,6E)-4-(1,3-dithian-2-ylidene)-1,7-difuran-2-ylhepta-1,6-diene-3,5-dione; Bacillus anthracis [Dalkas 2008]
- (1Z,6E)-4-(1,3-dithian-2-ylidene)-1,7-difuran-2-ylhepta-1,6-diene-3,5-dione; Bacillus anthracis [Schepetkin 2006]
- (2R)-2-[(4-fluoro-3-methoxybenzene-1-sulfonyl)(2-methylpropyl)amino]-N-hydroxy-3-methylbutanamide; Bacillus anthracis [Maize 2015]
- (2R)-2-[(4-fluoro-3-methylbenzene-1-sulfonyl)(2-methylpropyl)amino]-N-hydroxy-3-methylbutanamide; Bacillus anthracis [Maize 2015]
- (2R)-2-[(4-fluoro-3-methylbenzene-1-sulfonyl)[(4-nitrophenyl)methyl]amino]-N-hydroxypropanamide; Bacillus anthracis [Maize 2015]
- (2R)-2-[(4-fluoro-3-methylbenzene-1-sulfonyl)amino]-N-hydroxy-2-(oxan-4-yl)acetamide; Bacillus anthracis [Maize 2015]
- (2R)-2-[(4-fluoro-3-methylbenzene-1-sulfonyl)amino]-N-hydroxy-2-(oxan-4-yl)acetamide (i.e. L915); Bacillus anthracis [Goldberg 2016]
- (2R)-N4-hydroxy-N1-[(2S)-3-(1H-indol-3-yl)-1-(methylamino)-1-oxopropan-2-yl]-2-(2-methylpropyl)butanediamide (inhibitor identified by in silico high-throughput virtual screening protocol); Bacillus anthracis [Chiu 2009]
- (2S)-2-(3,4-dichlorophenyl)-N-hydroxy-3-(3-methylphenyl)propanamide; Bacillus anthracis [Goldberg 2016]
- (2S)-2-(4-fluoro-3,5-dimethylbenzyl)-6-[[1-(4-fluorophenyl)propyl]amino]-N-hydroxyhexanamide (i.e. PT-8541); Bacillus anthracis [Goldberg 2016]
- (2S)-2-[(2R)-2-(4-fluorophenyl)-2-methoxyethyl]-6-[[1-(4-fluorophenyl)propyl]amino]-N-hydroxyhexanamide (i.e. PT-8420); Bacillus anthracis [Goldberg 2016]
- (2S)-6-[(1R)-N-1-(4-fluorophenyl)propan]aminoamino-2-(4-fluoro-3,5-dimethylbenzyl)-N-hydroxyhexanamide (inhibitor provides protection against lethal infection when administered as a monotherapy. Two doses (10 mg/kg) administered at 2 h and 8 h after spore infection are sufficient to provide a significant survival benefit in infected mice); Bacillus anthracis [Moayeri 2013]
- (2S)-6-[(4-fluorobenzyl)amino]-2-[(2R)-2-(4-fluorophenyl)-2-methoxyethyl]-N-hydroxyhexanamide (i.e. LFI4); Bacillus anthracis [Goldberg 2016]
- (2S)-6-[N-1-(4-fluorophenyl)propan]amino-2-[(2R)-2-(4-fluorophenyl)-2-methoxyethyl]-N-hydroxyhexanamide (inhibitor provides protection against lethal infection when administered as a monotherapy. Two doses (10 mg/kg) administered at 2 h and 8 h after spore infection are sufficient to provide a significant survival benefit in infected mice); Bacillus anthracis [Moayeri 2013]
- (3S)-N-hydroxy-4-methyl-3-([[(2R)-1-(methylamino)-1-oxo-4-phenylbutan-2-yl]amino]methyl)pentanamide (inhibitor identified by in silico high-throughput virtual screening protocol); Bacillus anthracis [Chiu 2009]
- (4E)-4-[(2,4-dihydroxyphenyl)methylidene]-1,2,5-thiadiazolidin-3-one; Bacillus anthracis [Dalkas 2008]
- (5E)-5-(1,3-benzothiazol-2-ylimino)-1-(4-sulfophenyl)-4,5-dihydro-1H-pyrazole-3-carboxylic acid; Bacillus anthracis [Schepetkin 2006, Dalkas 2008]
- (5Z)-3-(4-hydroxyphenyl)-5-[[5-(4-nitrophenyl)furan-2-yl]methylidene]-2-thioxo-1,3-thiazolidin-4-one; Bacillus anthracis [Dalkas 2008]
- (5Z)-3-(4-methoxyphenyl)-2-thioxo-5-([5-[3-(trifluoromethyl)phenyl]furan-2-yl]methylidene)-1,3-thiazolidin-4-one; Bacillus anthracis [Dalkas 2008]
- (5Z)-3-(furan-2-ylmethyl)-5-[[5-(3-nitrophenyl)furan-2-yl]methylidene]-2-thioxo-1,3-thiazolidin-4-one; Bacillus anthracis [Dalkas 2008]
- (5Z)-3-(furan-2-ylmethyl)-5-[[5-(4-nitrophenyl)furan-2-yl]methylidene]-2-thioxo-1,3-thiazolidin-4-one; Bacillus anthracis [Dalkas 2008]
- (5Z)-5-[(2,4-dihydroxyphenyl)methylidene]-2-thioxoimidazolidin-4-one; Bacillus anthracis [Schepetkin 2006]
- (5Z)-5-[[5-(2-nitrophenyl)furan-2-yl]methylidene]-3-(2-phenylethyl)-2-thioxo-1,3-thiazolidin-4-one; Bacillus anthracis [Dalkas 2008]
- (5Z)-5-[[5-(3,4-dichlorophenyl)furan-2-yl]methylidene]-2-thioxo-1,3-thiazolidin-4-one; Bacillus anthracis [Dalkas 2008]
- (5Z)-5-[[5-(4-bromo-3-chlorophenyl)furan-2-yl]methylidene]-2-thioxo-1,3-thiazolidin-4-one; Bacillus anthracis [Dalkas 2008]
- (5Z)-5-[[5-(4-chlorophenyl)furan-2-yl]methylidene]-3-(furan-2-ylmethyl)-2-thioxo-1,3-thiazolidin-4-one; Bacillus anthracis [Dalkas 2008]
- (5Z)-5-[[5-(4-fluorophenyl)furan-2-yl]methylidene]-3-prop-2-en-1-yl-2-thioxo-1,3-thiazolidin-4-one; Bacillus anthracis [Dalkas 2008]
- (9E)-N-[2-(2,4,5-trihydroxyphenyl)ethyl]octadec-9-enamide; Bacillus anthracis [Gaddis 2007]
- (9E)-N-[2-(3,4,5-trihydroxyphenyl)ethyl]octadec-9-enamide; Bacillus anthracis [Gaddis 2007]
- (9Z)-N-(3,4-dihydroxybenzyl)octadec-9-enamide; Bacillus anthracis [Gaddis 2008]
- (9Z)-N-[2-(3,4-dihydroxyphenyl)ethyl]octadec-9-enamide; Bacillus anthracis [Gaddis 2008]
- (D-Arg)9-Trp-Leu-Met-CONHOH; Bacillus anthracis [Goldberg 2016]
- (D-Arg)9-Val-Leu-Arg-CONHOH; Bacillus anthracis [Goldberg 2016]
- (D-R)9LPY-CO-NHOH; Bacillus anthracis [Li 2011]
- (D-R)9VLR-CO-NHOH; Bacillus anthracis [Li 2011]
- (D-R)9WLM-CO-NHOH; Bacillus anthracis [Li 2011]
- 1,4-dihydroxy-10-methoxy-5,8-dimethyl-3,7-dioxo-1,3-dihydro-7H-2,6,12-trioxabenzo[5,6]cyclohepta[1,2-e]indene-11-carbaldehyde (i.e. stictic acid); Bacillus anthracis [Goldberg 2016]
- 1-[(1S,2R,3S,4S,6S)-2-amino-6-[(6-amino-2,6-dideoxy-a-D-arabino-hexopyranosyl)oxy]-3,4-dihydroxycyclohexyl]guanidine; Bacillus anthracis [Dalkas 2008]
- 1-[([1,1'-biphenyl]-4-yl)methyl]-3-hydroxy-2-methylpyridine-4(1H)-thione (i.e. 94G5); Bacillus anthracis [Goldberg 2016]
- 2-([benzyl(ethyl)amino]methyl)-6-iodo-4-methylphenol (inhibitor identified by in silico high-throughput virtual screening protocol); Bacillus anthracis [Chiu 2009]
- 2-[[(2-amino-2-carboxyethyl)sulfanyl]methyl]-5-phenylfuran-3-carboxylic acid; Bacillus anthracis [Schepetkin 2006, Dalkas 2008]
- 2-[[benzyl(ethyl)amino]methyl]-4,6-diiodophenol; Bacillus anthracis [Goldberg 2016]
- 2-[[benzyl(ethyl)amino]methyl]-4-bromophenol; Bacillus anthracis [Goldberg 2016]
- 2-[[benzyl(ethyl)amino]methyl]-4-chlorophenol; Bacillus anthracis [Goldberg 2016]
- 2-chloro-4-(5-[(Z)-[(3-cyano-4,5,6,7-tetrahydro-1-benzothiophen-2-yl)imino]methyl]furan-2-yl)benzoic acid; Bacillus anthracis [Schepetkin 2006]
- 2-chloro-4-(5-[(Z)-[4-oxo-3-(pyridin-3-ylmethyl)-2-thioxo-1,3-thiazolidin-5-ylidene]methyl]furan-2-yl)benzoic acid; Bacillus anthracis [Dalkas 2008]
- 2-chloro-4-[5-[(Z)-(4-oxo-3-prop-2-en-1-yl-2-thioxo-1,3-thiazolidin-5-ylidene)methyl]furan-2-yl]benzoic acid; Bacillus anthracis [Dalkas 2008]
- 2-chloro-4-[[(4Z)-4-[[4-(methylsulfanyl)phenyl]methylidene]-5-oxo-2-phenyl-4,5-dihydro-1H-imidazol-1-yl]sulfamoyl]benzoic acid; Bacillus anthracis [Schepetkin 2006]
- 2-chloro-5-(2,5-dimethyl-1H-pyrrol-1-yl)benzoic acid; Bacillus anthracis [Schepetkin 2006]
- 2-chloro-5-[(4Z)-3-methyl-4-[[4-(1-methylethyl)phenyl]methylidene]-5-oxo-4,5-dihydro-1H-pyrazol-1-yl]benzoic acid; Bacillus anthracis [Schepetkin 2006, Dalkas 2008]
- 2-chloro-5-[(4Z)-4-[[5-(4-chlorophenyl)furan-2-yl]methylidene]-3-methyl-5-oxo-4,5-dihydro-1H-pyrazol-1-yl]benzoic acid; Bacillus anthracis [Schepetkin 2006, Dalkas 2008]
- 2-chloro-5-[[(4Z)-4-[[4-(methylsulfanyl)phenyl]methylidene]-5-oxo-2-phenylimidazolidin-1-yl]sulfamoyl]benzoic acid; Bacillus anthracis [Dalkas 2008]
- 2-hydroxy-5-(5-[(Z)-[2-imino-4-oxo-3-(1,3-thiazol-2-yl)-1,3-thiazolidin-5-ylidene]methyl]furan-2-yl)benzoic acid; Bacillus anthracis [Schepetkin 2006]
- 2-hydroxy-5-[5-[(Z)-[2-imino-3-[imino(methylsulfanyl)methyl]-4-oxo-1,3-thiazolidin-5-ylidene]methyl]furan-2-yl]benzoic acid; Bacillus anthracis [Dalkas 2008]
- 2-thiolacetyl-YPM-amide; Bacillus anthracis [Dalkas 2008]
- 3,3'-methanediylbis(6-hydroxybenzoic acid); Bacillus anthracis [Schepetkin 2006, Dalkas 2008]
- 3,4-dihydroxy-N'-[(1Z)-(2-hydroxy-5-nitrophenyl)methylidene]benzohydrazide; Bacillus anthracis [Dalkas 2008]
- 3,5-diphenyl-2,6-bis(sulfanyl)-4H-thiopyran-4-one; Bacillus anthracis [Goldberg 2016]
- 3-(5-[(Z)-[1-(3-chlorophenyl)-3,5-dioxopyrazolidin-4-ylidene]methyl]furan-2-yl)benzoic acid; Bacillus anthracis [Schepetkin 2006, Dalkas 2008]
- 3-(benzyloxy)-1-(3,4-dichlorobenzene-1-sulfonyl)-N-hydroxypyrrolidine-2-carboxamide; Bacillus anthracis [Goldberg 2016]
- 3-(N-hydroxycarboxamido)-2-isobutylpropanoyl-Trp-methylamide inhibitor used for structure-based pharmacopore model; Bacillus anthracis [Liao 2014]
- 3-[(5E)-5-[(3-bromo-4-methoxyphenyl)methylidene]-4-oxo-2-thioxo-1,3-thiazolidin-3-yl]propanoic acid; Bacillus anthracis [Schepetkin 2006]
- 3-[(5Z)-5-[(3-bromo-4-methoxyphenyl)methylidene]-4-oxo-2-thioxo-1,3-thiazolidin-3-yl]propanoic acid; Bacillus anthracis [Dalkas 2008]
- 3-[(5Z)-5-[[5-(2-nitrophenyl)furan-2-yl]methylidene]-4-oxo-2-thioxo-1,3-thiazolidin-3-yl]propanoic acid; Bacillus anthracis [Dalkas 2008]
- 3-[(5Z)-5-[[5-(4-chlorophenyl)furan-2-yl]methylidene]-4-oxo-2-thioxo-1,3-thiazolidin-3-yl]propanoic acid; Bacillus anthracis [Dalkas 2008]
- 3-[(5Z)-5-[[5-(4-nitrophenyl)furan-2-yl]methylidene]-4-oxo-2-thioxo-1,3-thiazolidin-3-yl]propanoic acid; Bacillus anthracis [Dalkas 2008]
- 4-(2,5-dimethyl-1H-pyrrol-1-yl)-2-hydroxybenzoic acid; Bacillus anthracis [Schepetkin 2006, Dalkas 2008]
- 4-(5-[(Z)-[3-(4-nitrophenyl)-4-oxo-2-thioxo-1,3-thiazolidin-5-ylidene]methyl]furan-2-yl)benzoic acid; Bacillus anthracis [Dalkas 2008]
- 4-[(5Z)-5-[[5-(3-nitrophenyl)furan-2-yl]methylidene]-4-oxo-2-thioxo-1,3-thiazolidin-3-yl]butanoic acid; Bacillus anthracis [Dalkas 2008]
- 4-[(5Z)-5-[[5-(4-bromophenyl)furan-2-yl]methylidene]-4-oxo-2-thioxo-1,3-thiazolidin-3-yl]butanoic acid; Bacillus anthracis [Dalkas 2008]
- 4-[5-[(E)-(5-cyano-2-hydroxy-4-methyl-6-oxopyridin-3(6H)-ylidene)methyl]furan-2-yl]benzenesulfonamide; Bacillus anthracis [Schepetkin 2006]
- 4-[5-[(Z)-(3-benzyl-4-oxo-2-thioxo-1,3-thiazolidin-5-ylidene)methyl]furan-2-yl]benzoic acid; Bacillus anthracis [Dalkas 2008]
- 4-[5-[(Z)-[4-oxo-2-thioxo-3-[3-(trifluoromethyl)phenyl]-1,3-thiazolidin-5-ylidene]methyl]furan-2-yl]benzoic acid; Bacillus anthracis [Dalkas 2008]
- 4-[[(4-chlorophenyl)carbamoyl]amino]-N-(5-ethyl-1,3,4-thiadiazol-2-yl)benzenesulfonamide; Bacillus anthracis [Schepetkin 2006, Dalkas 2008]
- 4-methyl-N-[(1R)-1-[5-(naphthalen-1-yl)-2-(prop-2-en-1-yl)tetrahydrofuran-3-yl]ethyl]benzenesulfonamide (i.e. SM157, non-competitive inhibition); Bacillus anthracis [Goldberg 2016]
- 4-phenylaminocarbonylbis-demethoxycurcumin (inhibitory potency is comparable with curcumin, while showing improved solubility and stability); Bacillus anthracis [Antonelli 2014]
- 5-(4-carboxy-3-chlorophenyl)-2-[(Z)-[(3-cyano-4,5,6,7-tetrahydro-1-benzothiophen-2-yl)imino]methyl]furan-3-carboxylic acid; Bacillus anthracis [Dalkas 2008]
- 5-[4-[(E)-2-[(2R,3R,3'R)-3'-(3,5-dihydroxyphenyl)-6'-hydroxy-2,2'-bis(4-hydroxyphenyl)-2,2',3,3'-tetrahydro-3,4'-bi-1-benzofuran-5-yl]ethenyl]-6-hydroxy-2-(3-hydroxyphenyl)-2,3-dihydro-1-benzofuran-3-yl]benzene-1,3-diol; Bacillus anthracis [Goldberg 2016]
- 5-bromo-2-(5-[(Z)-[1-(3-carboxyphenyl)-5-oxo-3-(trifluoromethyl)-1,5-dihydro-4H-pyrazol-4-ylidene]methyl]furan-2-yl)benzoic acid; Bacillus anthracis [Schepetkin 2006]
- 5-bromo-2-(5-[(Z)-[1-(3-carboxyphenyl)-5-oxo-3-(trifluoromethyl)-1,5-dihydro-4H-pyrazol-4-ylidene]methyl]uran-2-yl)benzoic acid; Bacillus anthracis [Dalkas 2008]
- 5-chloro-2-[5-[(E)-(1,5-dioxo-6,7,8,9-tetrahydro-5H-[1]benzothieno[3,2-e][1,3]thiazolo[3,2-a]pyrimidin-2(1H)-ylidene)methyl]furan-2-yl]benzoic acid; Bacillus anthracis [Schepetkin 2006, Dalkas 2008]
- 6-S-(3-aminopropyl)-6-thio-beta-D-cyclodextrin; Bacillus anthracis [Moayeri 2008]
- 6-S-(8-aminooctyl)-6-thio-beta-D-cyclodextin; Bacillus anthracis [Moayeri 2008]
- 6-S-[3-(aminomethyl)benzyl]-6-thio-beta-D-cyclodextrin; Bacillus anthracis [Moayeri 2008]
- 6-S-[4-(aminomethyl)benzyl]-6-thio-beta-D-cyclodextrin; Bacillus anthracis [Moayeri 2008]
- 8-[(E)-[[4-(2,3-dihydro-1,3-thiazol-2-ylsulfamoyl)phenyl]imino]methyl]-4H-1,3-benzodioxine-6-carboxylic acid; Bacillus anthracis [Schepetkin 2006, Dalkas 2008]
- [(5Z)-5-([5-[2-chloro-5-(trifluoromethyl)phenyl]furan-2-yl]methylidene)-4-oxo-2-thioxo-1,3-thiazolidin-3-yl]acetic acid; Bacillus anthracis [Dalkas 2008]
- [(5Z)-5-[[5-(2-nitrophenyl)furan-2-yl]methylidene]-4-oxo-2-thioxo-1,3-thiazolidin-3-yl]acetic acid; Bacillus anthracis [Dalkas 2008]
- [(5Z)-5-[[5-(3,4-dichlorophenyl)furan-2-yl]methylidene]-4-oxo-2-thioxo-1,3-thiazolidin-3-yl]acetic acid; Bacillus anthracis [Dalkas 2008]
- [(5Z)-5-[[5-(3-chloro-4-methoxyphenyl)furan-2-yl]methylidene]-4-oxo-2-thioxo-1,3-thiazolidin-3-yl]acetic acid; Bacillus anthracis [Dalkas 2008]
- [(5Z)-5-[[5-(3-chloro-4-sulfamoylphenyl)furan-2-yl]methylidene]-4-oxo-2-thioxo-1,3-thiazolidin-3-yl]acetic acid; Bacillus anthracis [Dalkas 2008]
- [(5Z)-5-[[5-(3-nitrophenyl)furan-2-yl]methylidene]-4-oxo-2-thioxo-1,3-thiazolidin-3-yl]acetic acid; Bacillus anthracis [Dalkas 2008]
- [(5Z)-5-[[5-(4-bromophenyl)furan-2-yl]methylidene]-4-oxo-2-thioxo-1,3-thiazolidin-3-yl]acetic acid; Bacillus anthracis [Dalkas 2008]
- [(5Z)-5-[[5-(4-chloro-2-nitrophenyl)furan-2-yl]methylidene]-4-oxo-2-thioxo-1,3-thiazolidin-3-yl]acetic acid; Bacillus anthracis [Dalkas 2008]
- [(5Z)-5-[[5-(4-chlorophenyl)furan-2-yl]methylidene]-4-oxo-2-thioxo-1,3-thiazolidin-3-yl]acetic acid; Bacillus anthracis [Dalkas 2008]
- [(5Z)-5-[[5-(4-iodophenyl)furan-2-yl]methylidene]-4-oxo-2-thioxo-1,3-thiazolidin-3-yl]acetic acid; Bacillus anthracis [Dalkas 2008]
- [4-(2,5-dimethyl-1H-pyrrol-1-yl)phenyl]acetic acid; Bacillus anthracis [Schepetkin 2006]
- [4-[(5Z)-5-(furan-2-ylmethylidene)-4-oxo-2-thioxo-1,3-thiazolidin-3-yl]phenyl]acetic acid; Bacillus anthracis [Dalkas 2008]
- [[4-(2,5-dimethyl-1H-pyrrol-1-yl)phenyl]sulfanyl]acetic acid; Bacillus anthracis [Schepetkin 2006]
- acetyl-GYbetaARRRRRRRRVLR-hydroxamate; Bacillus anthracis [Dalkas 2008]
- AcG-Y-betaA-R-R-R-A-R-R-R-R-V-L-R-4-nitroanilide (substrate inhibition); Bacillus anthracis [Tonello 2003]
- AcM-L-A-R-R-R-P-V-L-P-4-nitroanilide (substrate inhibition); Bacillus anthracis [Tonello 2003]
- AcR-R-R-R-V-L-R-4-methylcoumarin-7-amide (substrate inhibition); Bacillus anthracis [Tonello 2003]
- AcR-R-R-R-V-L-R-4-nitroanilide (substrate inhibition); Bacillus anthracis [Tonello 2003]
- C-terminal dimer of the protective antigen binding domain of anthrax lethal factor; Bacillus anthracis [Juris 2007]
- C-terminal trimer of the protective antigen binding domain of anthrax lethal factor; Bacillus anthracis [Juris 2007]
- celastrol (celastrol, a quinine methide triterpene derived from a plant extract used in herbal medicine, inhibits lethal toxin-induced death of RAW264.7 murine macrophages. Celastrol does not prevent cleavage of mitogen activated protein kinase kinase 1. Celastrol confers almost complete protection when it is added up to 1.5 h after intoxication, indicating that it can rescue cells in the late stages of intoxication. Celastrol inhibits the proteasome-dependent degradation of proteins in RAW264.7 cells. Celastrol blocks stimulation of IL-18 processing, indicating that celastrol acts upstream of inflammasome activation); Bacillus anthracis [Chapelsky 2008]
- curcumin (inhibits by both decreasing catalytic capacity and increasing substrate affinity); Bacillus anthracis [Antonelli 2014]
- fluvastatin (statins attenuate lethal factor action action. statin treatment maintains macrophage cell viability above 60% of untreated control cells even after 9 h of lethal toxin treatment. Statins decrease mitogen-activated protein kinase cleavage); Bacillus anthracis [deCathelineau 2009]
- GM6001; Bacillus anthracis [Dalkas 2008]
- guanidine hydrochloride; Bacillus anthracis [Lo 2015]
- guanidine isothiocyanate; Bacillus anthracis [Lo 2015]
- In2LF (i.e. Ac-Gly-Tyr-betaAla-(L-Arg)8-Val-Leu-Arg-CONHOH, competitive inhibitor); Bacillus anthracis [Kong 2015]
- mevastatin (statins attenuate lethal factor action action. statin treatment maintains macrophage cell viability above 60% of untreated control cells even after 9 h of lethal toxin treatment. Statins decrease mitogen-activated protein kinase cleavage); Bacillus anthracis [deCathelineau 2009]
- MgSO4; Bacillus anthracis [Lo 2015]
- MKARRKKVYP-NHOH; Bacillus anthracis [Dalkas 2008]
- N'1,N'4-bis[(1E)-(2-hydroxy-5-methylphenyl)methylidene]benzene-1,4-dicarbohydrazide; Bacillus anthracis [Dalkas 2008]
- N'1-[(1E)-(2-hydroxyphenyl)methylidene]-N'4-[(1Z)-(2-hydroxyphenyl)methylidene]benzene-1,4-dicarbohydrazide; Bacillus anthracis [Dalkas 2008]
- N'1-[(1E)-(5-fluoro-2-hydroxyphenyl)methylidene]-N'4-[(1Z)-(5-fluoro-2-hydroxyphenyl)methylidene]benzene-1,4-dicarbohydrazide; Bacillus anthracis [Dalkas 2008]
- N,N''',N'''''',N'''''''''-[[(1R,3S,4S,6R)-4,6-dicarbamimidamidocyclohexane-1,3-diyl]bis(oxybenzene-1,2,4-triyl)]tetraguanidine; Bacillus anthracis [Dalkas 2008]
- N,N'''-[(1R,3S)-4-(2,4-dicarbamimidamidonaphthalen-1-yl)-6-hydroxycyclohexane-1,3-diyl]diguanidine; Bacillus anthracis [Dalkas 2008]
- N,N'''-[(1R,3S)-4-(2-amino-1H-benzimidazol-7-yl)-6-hydroxycyclohexane-1,3-diyl]diguanidine; Bacillus anthracis [Dalkas 2008]
- N,N'''-[(1R,3S,4R,5R,6S)-4-[(2,6-dicarbamimidamido-2,6-dideoxy-a-D-glucopyranosyl)oxy]-5,6-dihydroxycyclohexane-1,3-diyl]diguanidine; Bacillus anthracis [Dalkas 2008]
- N,N'''-[(1R,3S,4R,6R)-4-(2-carbamimidamidophenyl)-6-hydroxycyclohexane-1,3-diyl]diguanidine; Bacillus anthracis [Dalkas 2008]
- N,N'''-[(1R,3S,4R,6R)-4-(4-carbamimidamidonaphthalen-1-yl)-6-hydroxycyclohexane-1,3-diyl]diguanidine; Bacillus anthracis [Dalkas 2008]
- N,N'''-[(1R,3S,4R,6R)-4-(4-carbamimidamidophenyl)-6-hydroxycyclohexane-1,3-diyl]diguanidine; Bacillus anthracis [Dalkas 2008]
- N,N'''-[(1R,3S,4S,6R)-4-(3-carbamimidamidopyridin-2-yl)-6-hydroxycyclohexane-1,3-diyl]diguanidine; Bacillus anthracis [Dalkas 2008]
- N,N'''-[(1R,3S,4S,6R)-4-(5-carbamimidamidopyridin-2-yl)-6-hydroxycyclohexane-1,3-diyl]diguanidine; Bacillus anthracis [Dalkas 2008]
- N,N'''-[(1S,2R,3S,4S,6S)-6-[(6-amino-2-carbamimidamido-2,6-dideoxy-a-D-glucopyranosyl)oxy]-3,4-dihydroxycyclohexane-1,2-diyl]diguanidine; Bacillus anthracis [Dalkas 2008]
- N,N'''-[4-[(1R,2S,4R,5R)-2,4-dicarbamimidamido-5-hydroxycyclohexyl]benzene-1,3-diyl]diguanidine; Bacillus anthracis [Dalkas 2008]
- N,N'-bis(4-amino-2-methylquinolin-6-yl)urea (i.e. NSC12155, competitive inhibition); Bacillus anthracis [Goldberg 2016]
- N-(4-amino-2-methylquinolin-6-yl)-3-(2-methoxyphenyl)propanamide; Bacillus anthracis [Goldberg 2016]
- N-(4-amino-2-methylquinolin-6-yl)-4-(quinolin-6-yl)benzamide; Bacillus anthracis [Goldberg 2016]
- N-2-[4-(aminomethyl)benzyl]-N-2-[(4-fluoro-3-methylphenyl)sulfonyl]-N-hydroxy-D-alaninamide; Bacillus anthracis [Maize 2014]
- N-2-benzyl-N-2-[(4-fluoro-3-methylphenyl)sulfonyl]-N-hydroxy-D-alaninamide; Bacillus anthracis [Maize 2014]
- N-[([1,1'-biphenyl]-4-yl)methyl]-3-hydroxy-4-sulfanylidene-4H-pyran-2-carbothioamide; Bacillus anthracis [Goldberg 2016]
- N-[([1,1'-biphenyl]-4-yl)methyl]-3-hydroxy-6-methyl-4-sulfanylidene-4H-pyran-2-carboxamide (i.e. AM-2S); Bacillus anthracis [Goldberg 2016]
- N-[3-(1,3-benzothiazol-2-yl)-4-methylthiophen-2-yl]-4-chlorobenzene-1-sulfonamide; Bacillus anthracis [Goldberg 2016]
- N-[3-(1,3-benzothiazol-2-yl)thiophen-2-yl]-4'-methoxy[1,1'-biphenyl]-4-sulfonamide; Bacillus anthracis [Goldberg 2016]
- N-hydroxy-4-[2-[(9E)-octadec-9-enoylamino]ethyl]benzamide; Bacillus anthracis [Gaddis 2007]
- N-hydroxy-4-[[(9Z)-octadec-9-enoylamino]methyl]benzamide; Bacillus anthracis [Gaddis 2008]
- N-hydroxy-N2-[[3-(methoxymethyl)phenyl]sulfonyl]-N2-(2-methylpropyl)-D-valinamide; Bacillus anthracis [Maize 2015]
- N-oleoyldopamine (uncompetitive inhibition); Bacillus anthracis [Gaddis 2007]
- N-terminal dimer of the protective antigen binding domain of anthrax lethal factor; Bacillus anthracis [Juris 2007]
- N-terminal trimer of the protective antigen binding domain of anthrax lethal factor; Bacillus anthracis [Juris 2007]

Enzyme: EC 3.4.24.83: anthrax lethal factor endopeptidase.

References:
[Pannifer 2001] Pannifer, A.D.; Wong, T.Y.; Schwarzenbacher, R.; Renatus, M.; Petosa, C.; Bienkowska, J.; Lacy, D.B.; Collier, R.J.; Park, S.; Leppla, S.H.; Hanna, P.; Liddington, R.C. Crystal structure of the anthrax lethal factor (2001), Nature, 414, 229-233.
[Tonello 2003] Tonello, F.; Ascenzi, P.; Montecucco, C. The metalloproteolytic activity of the anthrax lethal factor is substrate-inhibited (2003), J. Biol. Chem., 278, 40075-40078.
[Rossetto 2000] Rossetto, O.; de Bernard, M.; Pellizzari, R.; Vitale, G.; Caccin, P.; Schiavo, G.; Montecucco, C. Bacterial toxins with intracellular protease activity (2000), Clin. Chim. Acta, 291, 189-199.
[Xu 2007] Xu, L.; Frucht, D.M. Bacillus anthracis: A multi-faceted role for anthrax lethal toxin in thwarting host immune defenses (2007), Int. J. Biochem. Cell Biol., 39, 20-24.
[Gujraty 2005] Gujraty, K.; Sadacharan, S.; Frost, M.; Poon, V.; kane, R.S.; Mogridge, J. Functional characterization of peptide-based anthrax toxin inhibitors (2005), Mol. Pharmacol., 2, 367-372.
[Moayeri 2008] Moayeri, M.; Robinson, T.M.; Leppla, S.H.; Karginov, V.A. In vivo efficacy of beta-cyclodextrin derivatives against anthrax lethal toxin (2008), Antimicrob. Agents Chemother., 52, 2239-2241.
[Gaddis 2007] Gaddis, B.D.; Avramova, L.V.; Chmielewski, J. Inhibitors of anthrax lethal factor (2007), Bioorg. Med. Chem. Lett., 17, 4575-4578.
[Muehlbauer 2007] Muehlbauer, S.M.; Evering, T.H.; Bonuccelli, G.; Squires, R.C.; Ashton, A.W.; Porcelli, S.A.; Lisanti, M.P.; Brojatsch, J. Anthrax lethal toxin kills macrophages in a strain-specific manner by apoptosis or caspase-1-mediated necrosis (2007), Cell Cycle, 6, 758-766.
[During 2007] During, R.L.; Gibson, B.G.; Li, W.; Bishai, E.A.; Sidhu, G.S.; Landry, J.; Southwick, F.S. Anthrax lethal toxin paralyzes actin-based motility by blocking Hsp27 phosphorylation (2007), EMBO J., 26, 2240-2250.
[Juris 2007] Juris, S.J.; Melnyk, R.A.; Bolcome, R.E.; Chan, J.; Collier, R.J. Cross-linked forms of the isolated N-terminal domain of the lethal factor are potent inhibitors of anthrax toxin (2007), Infect. Immun., 75, 5052-5058.
[Liu 2008] Liu, S.; Wang, H.; Currie, B.M.; Molinolo, A.; Leung, H.J.; Moayeri, M.; Basile, J.R.; Alfano, R.W.; Gutkind, J.S.; Frankel, A.E.; Bugge, T.H.; Leppla, S.H. Matrix metalloproteinase-activated anthrax lethal toxin demonstrates high potency in targeting tumor vasculature (2008), J. Biol. Chem., 283, 529-540.
[Schepetkin 2006] Schepetkin, I.A.; Khlebnikov, A.I.; Kirpotina, L.N.; Quinn, M.T. Novel small-molecule inhibitors of anthrax lethal factor identified by high-throughput screening (2006), J. Med. Chem., 49, 5232-5244.
[Dalkas 2008] Dalkas, G.A.; Papakyriakou, A.; Vlamis-Gardikas, A.; Spyroulias, G.A. Low molecular weight inhibitors of the protease anthrax lethal factor (2008), Mini Rev. Med. Chem., 8, 290-306.
[Alfano 2008] Alfano, R.W.; Leppla, S.H.; Liu, S.; Bugge, T.H.; Herlyn, M.; Smalley, K.S.; Bromberg-White, J.L.; Duesbery, N.S.; Frankel, A.E. Cytotoxicity of the matrix metalloproteinase-activated anthrax lethal toxin is dependent on gelatinase expression and B-RAF status in human melanoma cells (2008), Mol. Cancer Ther., 7, 1218-1226.
[Fink 2008] Fink, S.L.; Bergsbaken, T.; Cookson, B.T. Anthrax lethal toxin and Salmonella elicit the common cell death pathway of caspase-1-dependent pyroptosis via distinct mechanisms (2008), Proc. Natl. Acad. Sci. USA, 105, 4312-4317.
[Gaddis 2008] Gaddis, B.D.; Rubert Perez, C.M.; Chmielewski, J. Inhibitors of anthrax lethal factor based upon N-oleoyldopamine (2008), Bioorg. Med. Chem. Lett., 18, 2467-2470.
[deCathelineau 2009] deCathelineau, A.M.; Bokoch, G.M. Inactivation of rho GTPases by statins attenuates anthrax lethal toxin activity (2009), Infect. Immun., 77, 348-359.
[Kocer 2008] Kocer, S.S.; Matic, M.; Ingrassia, M.; Walker, S.G.; Roemer, E.; Licul, G.; Simon, S.R. Effects of anthrax lethal toxin on human primary keratinocytes (2008), J. Appl. Microbiol., 105, 1756-1767.
[Chapelsky 2008] Chapelsky, S.; Batty, S.; Frost, M.; Mogridge, J. Inhibition of anthrax lethal toxin-induced cytolysis of RAW264.7 cells by celastrol (2008), PLoS ONE, 3, e1421.
[Kong 2009] Kong, Y.; Guo, Q.; Yu, C.; Dong, D.; Zhao, J.; Cai, C.; Hou, L.; Song, X.; Fu, L.; Xu, J.; Chen, W. Fusion protein of DELTA 27LFn and EFn has the potential as a novel anthrax toxin inhibitor (2009), FEBS Lett., 583, 1257-1260.
[Zakharova 2009] Zakharova, M.Y.; Kuznetsov, N.A.; Dubiley, S.A.; Kozyr, A.V.; Fedorova, O.S.; Chudakov, D.M.; Knorre, D.G.; Shemyakin, I.G.; Gabibov, A.G.; Kolesnikov, A.V. Substrate recognition of anthrax lethal factor examined by combinatorial and pre-steady-state kinetic approaches (2009), J. Biol. Chem., 284, 17902-17913.
[Chiu 2009] Chiu, T.L.; Solberg, J.; Patil, S.; Geders, T.W.; Zhang, X.; Rangarajan, S.; Francis, R.; Finzel, B.C.; Walters, M.A.; Hook, D.J.; Amin, E.A. Identification of novel non-hydroxamate anthrax toxin lethal factor inhibitors by topomeric searching, docking and scoring, and in vitro screening (2009), J. Chem. Inf. Model., 49, 2726-2734.
[Dalkas 2009] Dalkas, G.A.; Papakyriakou, A.; Vlamis-Gardikas, A.; Spyroulias, G.A. Insights into the anthrax lethal factor-substrate interaction and selectivity using docking and molecular dynamics simulations (2009), Protein Sci., 18, 1774-1785.
[Li 2011] Li, F.; Terzyan, S.; Tang, J. Subsite specificity of anthrax lethal factor and its implications for inhibitor development (2011), Biochem. Biophys. Res. Commun., 407, 400-405.
[Saebel 2011] Saebel, C.E.; Carbone, R.; Dabous, J.R.; Lo, S.Y.; Siemann, S. Preparation and characterization of cobalt-substituted anthrax lethal factor (2011), Biochem. Biophys. Res. Commun., 416, 106-110.
[Dalkas 2010] Dalkas, G.A.; Chasapis, C.T.; Gkazonis, P.V.; Bentrop, D.; Spyroulias, G.A. Conformational dynamics of the anthrax lethal factor catalytic center (2010), Biochemistry, 49, 10767-10769.
[Little 2011] Little, S.F.; Webster, W.M.; Fisher, D.E. Monoclonal antibodies directed against protective antigen of Bacillus anthracis enhance lethal toxin activity in vivo (2011), FEMS Immunol. Med. Microbiol., 62, 11-22.
[Vuyisich 2012] Vuyisich, M.; Sanders, C.; Graves, S. Binding and cell intoxication studies of anthrax lethal toxin (2012), Mol. Biol. Rep., 2012, 1-7.
[Bromberg-White 2010] Bromberg-White, J.; Lee, C.S.; Duesbery, N. Consequences and utility of the zinc-dependent metalloprotease activity of anthrax lethal toxin (2010), Toxins, 2, 1038-1053.
[Maize 2014] Maize, K.; Kurbanov, E.; De La Mora-Rey, T.; Geders, T.; Hwang, D.; Walters, M.; Johnson, R.; Amin, E.; Finzel, B. Anthrax toxin lethal factor domain 3 is highly mobile and responsive to ligand binding (2014), Acta Crystallogr. Sect. D, 70, 2813-2822.
[Moayeri 2013] Moayeri, M.; Crown, D.; Jiao, G.; Kim, S.; Johnson, A.; Leysath, C.; Leppla, S. Small-molecule inhibitors of lethal factor protease activity protect against anthrax infection (2013), Antimicrob. Agents Chemother., 57, 4139-4145.
[Montpellier 2013] Montpellier, L.; Siemann, S. Effect of pH on the catalytic function and zinc content of native and immobilized anthrax lethal factor (2013), FEBS Lett., 587, 317-321.
[Antonelli 2014] Antonelli, A.; Zhang, Y.; Golub, L.; Johnson, F.; Simon, S. Inhibition of anthrax lethal factor by curcumin and chemically modified curcumin derivatives (2014), J. Enzyme Inhib. Med. Chem., 29, 663-669.
[Lo 2014] Lo, S.; Säbel, C.; Webb, M.; Walsby, C.; Siemann, S. High metal substitution tolerance of anthrax lethal factor and characterization of its active copper-substituted analogue (2014), J. Inorg. Biochem., 140, 12-22.
[Liao 2014] Liao, H.; Liu, H.; Chen, W.; Ho, Y. Structure-based pharmacophore modeling and virtual screening to identify novel inhibitors for anthrax lethal factor (2014), Med. Chem. Res., 23, 3725-3732.
[Levinsohn 2012] Levinsohn, J.; Newman, Z.; Hellmich, K.; Fattah, R.; Getz, M.; Liu, S.; Sastalla, I.; Leppla, S.; Moayeri, M. Anthrax lethal factor cleavage of Nlrp1 is required for activation of the inflammasome (2012), PLoS Pathog., 8, e1002638.
[Lo 2015] Lo, S.Y.; Saebel, C.E.; Mapletoft, J.P.J.; Siemann, S. Influence of chemical denaturants on the activity, fold and zinc status of anthrax lethal factor (2015), Biochem. Biophys. Rep., 1, 68-77 .
[Goldberg 2016] Goldberg, A.B.; Turk, B.E. Inhibitors of the metalloproteinase anthrax lethal factor (2016), Curr. Top. Med. Chem., 16, 2350-2358 .
[Maize 2015] Maize, K.M.; Kurbanov, E.K.; Johnson, R.L.; Amin, E.A.; Finzel, B.C. Ligand-induced expansion of the S1 site in the anthrax toxin lethal factor (2015), FEBS Lett., 589, 3836-3841 .
[Zhang 2015] Zhang, W.W.; Wang, X.; Xie, P.; Yuan, S.T.; Liu, Q.H. Anthrax lethal toxin suppresses high glucose induced VEGF over secretion through a post-translational mechanism (2015), Int. J. Ophthalmol., 8, 453-458 .
[Ma 2017] Ma, P.; Cardenas, A.E.; Chaudhari, M.I.; Elber, R.; Rempe, S.B. The impact of protonation on early translocation of anthrax lethal factor kinetics from molecular dynamics simulations and milestoning theory (2017), J. Am. Chem. Soc., 139, 14837-14840 .
[Ouyang 2017] Ouyang, W.; Guo, P.; Fang, H.; Frucht, D.M. Anthrax lethal toxin rapidly reduces c-Jun levels by inhibiting c-Jun gene transcription and promoting c-Jun protein degradation (2017), J. Biol. Chem., 292, 17919-17927 .
[Young 2018] Young, C.J.; Richard, K.; Beruar, A.; Lo, S.Y.; Siemann, S. An investigation of the pH dependence of copper-substituted anthrax lethal factor and its mechanistic implications (2018), J. Inorg. Biochem., 182, 1-8 .
[Kong 2015] Kong, Q.; Song, Y.; Mu, M.; Han, X.; Si, C.; Li, F. Effects of metalloprotease anthrax lethal factor on its peptide-based inhibitor R9LF-1 (2015), Mol. Cell. Biochem., 406, 293-299 .